reparixin
Mus musculus, Comparative Toxicogenomics Database, MeSH C490707

Effects on cell and tissue processes:
- [reparixin results in decreased activity of CXCR2 protein] which results in decreased leukocyte chemotaxis, in Neutrophils (PMID 17138957)
